Arginine and proline metabolism in an organism that the file does not name
Subsystem of OptFlux repository model iCyc792, a genome-scale metabolic model of an organism that the file does not name. It holds 21 reactions and 18 genes.
The model file names no subsystems; reactions are grouped by the subsystem or pathway that their identifiers have in BiGG, VMH, KEGG or MetaCyc, so a group may be only a fragment of its pathway.

- H2O + Creatinine -> Creatine in the cytosol. Creatinine amidohydrolase (EC 3.5.2.10), encoded by PCC7424_1506.
- NADH + H+ + 3-Hydroxy-L-1-pyrroline-5-carboxylate -> NAD + trans-4-Hydroxy-L-proline in the cytosol. trans-4-Hydroxy-L-proline:NAD+ 5-oxidoreductase (EC 1.5.1.2), encoded by PCC7424_0548.
- H+ + NADPH + 3-Hydroxy-L-1-pyrroline-5-carboxylate -> NADP + trans-4-Hydroxy-L-proline in the cytosol. trans-4-Hydroxy-L-proline:NADP+ 5-oxidoreductase (EC 1.5.1.2), encoded by PCC7424_0548.
- 2 H2O + NAD + 3-Hydroxy-L-1-pyrroline-5-carboxylate -> NADH + H+ + 4-Hydroxy-L-glutamate in the cytosol. L-1-Pyrroline-3-hydroxy-5-carboxylate:NAD+ oxidoreductase (EC 1.5.1.12), encoded by PCC7424_1002.
- 2 H2O + NADP + 3-Hydroxy-L-1-pyrroline-5-carboxylate -> H+ + NADPH + 4-Hydroxy-L-glutamate in the cytosol. L-1-Pyrroline-3-hydroxy-5-carboxylate:NADP+ oxidoreductase (EC 1.5.1.12), encoded by PCC7424_1002.
- 2 H2O + ATP + N-Methylhydantoin -> 2 H+ + ADP + Phosphate + N-Carbamoylsarcosine in the cytosol. N-Methylimidazolidine-2,4-dione amidohydrolase (ATP-hydrolysing) (EC 3.5.2.14), encoded by PCC7424_3529 or PCC7424_3534.
- H+ + L-Arginine -> CO2 + Agmatine in the cytosol. L-Arginine carboxy-lyase (EC 4.1.1.19), encoded by PCC7424_4038.
- H2O + Agmatine <-> Urea + Putrescine in the cytosol. Agmatine amidinohydrolase (EC 3.5.3.11), encoded by PCC7424_2696 or PCC7424_5245.
- L-Glutamate + ATP -> ADP + L-Glutamyl 5-phosphate in the cytosol. ATP:L-glutamate 5-phosphotransferase (EC 2.7.2.11), encoded by PCC7424_2164.
- NADPH + L-Glutamyl 5-phosphate -> Phosphate + NADP + L-Glutamate5-semialdehyde in the cytosol. L-Glutamate-5-semialdehyde:NADP+ 5-oxidoreductase (phosphorylationg) (EC 1.2.1.41), encoded by (PCC7424_2590) or (PCC7424_3264).
- L-Glutamate5-semialdehyde <-> H2O + H+ + 1-Pyrroline-5-carboxylate in the cytosol. L-glutamate 5-semialdehyde dehydratase (spontaneous), no gene assigned.
- NADH + 2 H+ + 1-Pyrroline-5-carboxylate -> NAD + L-Proline in the cytosol. L-Proline:NAD+ 5-oxidoreductase (EC 1.5.1.2), encoded by PCC7424_0548.
- L-Proline + FAD -> H+ + 1-Pyrroline-5-carboxylate + FADH2 in the cytosol. proline oxidase (EC 1.5.1.2), encoded by PCC7424_1002.
- 2 H+ + NADPH + 1-Pyrroline-5-carboxylate -> NADP + L-Proline in the cytosol. L-Proline:NADP+ 5-oxidoreductase (EC 1.5.1.2), encoded by PCC7424_0548.
- L-Glutamate + Acetyl-CoA -> H+ + CoA + N-Acetyl-L-glutamate in the cytosol. Acetyl-CoA:L-glutamate N-acetyltransferase (EC 2.3.1.1), encoded by PCC7424_3560 and PCC7424_4794.
- L-Glutamate + N-Acetylornithine <-> N-Acetyl-L-glutamate + Ornithine in the cytosol. N2-Acetyl-L-ornithine:L-glutamate N-acetyltransferase (EC 2.3.1.35), encoded by PCC7424_3560.
- Carbamoylphosphate + Ornithine <-> H+ + Phosphate + Citrulline in the cytosol. Carbamoyl-phosphate:L-ornithine carbamoyltransferase (EC 2.1.3.3), encoded by PCC7424_2652.
- Acetate + Ornithine -> H2O + N-Acetylornithine in the cytosol. N2-Acetyl-L-ornithine amidohydrolase (EC 3.5.1.14), encoded by PCC7424_0634.
- 2-Oxoglutarate + N-Acetylornithine <-> L-Glutamate + 2-Acetamido-5-oxopentanoate in the cytosol. N2-Acetyl-L-ornithine:2-oxoglutarate aminotransferase (EC 2.6.1.11), encoded by PCC7424_5154.
- Phosphate + NADP + 2-Acetamido-5-oxopentanoate <-> H+ + NADPH + n-acetylglutamyl-phosphate in the cytosol. N-Acetyl-L-glutamate-5-semialdehyde:NADP+ 5-oxidoreductase (EC 1.2.1.38), encoded by PCC7424_2047.
- ATP + N-Acetyl-L-glutamate -> ADP + n-acetylglutamyl-phosphate in the cytosol. ATP:N-acetyl-L-glutamate 5-phosphotransferase (EC 2.7.2.8), encoded by PCC7424_0028.

Genes: PCC7424_2164, PCC7424_0548, PCC7424_1506, PCC7424_2590, PCC7424_3264, PCC7424_1002, PCC7424_3529, PCC7424_3534, PCC7424_3560, PCC7424_4794, PCC7424_2652, PCC7424_5154, PCC7424_0028, PCC7424_2047, PCC7424_0634, PCC7424_2696, PCC7424_5245, PCC7424_4038